Target: CDK12
Organism: Homo sapiens
Identifier: Q9NYV4
Protein name: Cyclin-dependent kinase 12

Regulation collected from pathway and interaction resources:
- CDK12 (Cyclin-dependent kinase 12) acts on CDK12 [HINT, HPRD, HPRD-phos, iPTMnet; PMID 24662513, 26597175, 29266803, 30067358, 33945934, 17192257, 17322306, 18452278, 18669648, 18691976, 18767875, 19413330, 19651622, 19664995, 20068231, 20230923]
- CCNH+CDK7+MNAT1 complex activates CDK12 [SIGNOR; PMID 24662513]
- CDK7 (Cyclin-dependent kinase 7) activates CDK12 [PhosphoSite, SIGNOR, iPTMnet; PMID 24662513]
- MYC (Myc proto-oncogene protein) activates CDK12 [SPIKE; PMID 17093053]
- Small molecules without a cited paper, each acts on CDK12: 23725625 [CancerDrugsDB]
- Phosphorylation at Ser274 by CDK12 [HPRD, KEA, PhosphoSite, phosphoELM; PMID 17192257, 18691976, 19651622, 20230923]
- Phosphorylation at Ser276 by CDK12 [HPRD, KEA, PhosphoSite, phosphoELM; PMID 17322306, 18691976, 19651622, 20230923, 17192257]
- Phosphorylation at Ser383 by CDK12 [HPRD, KEA, PhosphoSite, phosphoELM; PMID 17192257, 18669648, 18691976, 19651622, 20068231, 20230923]
- Phosphorylation at Ser385 by CDK12 [HPRD, KEA, PhosphoSite, phosphoELM; PMID 17192257, 18669648, 18691976, 19651622, 20068231, 20230923]
- Phosphorylation at Ser681 by CDK12 [HPRD, KEA, PhosphoSite, phosphoELM; PMID 17192257, 18452278, 18669648, 18691976, 19413330, 19651622, 19664995, 20068231]
- Phosphorylation at Ser685 by CDK12 [HPRD, KEA, PhosphoSite, phosphoELM; PMID 17192257, 18452278, 18669648, 18691976, 19413330, 19651622, 19664995, 20068231]
- Phosphorylation at Thr893 by CDK12 [HPRD, KEA, PhosphoSite, phosphoELM; PMID 17322306, 18452278, 18669648, 18691976, 18767875, 19651622, 19664995, 20068231, 17192257]; CDK7 [PhosphoSite, SIGNOR; PMID 24662513]; CCNH [SIGNOR; PMID 24662513]; MNAT1 [SIGNOR; PMID 24662513]
- Binding partners, no direction known: CCNK [HINT, InnateDB; PMID 24662513, 26597175, 26659056, 26748711, 27571479, 29266803, 30067358, 32494016, 33945934, 35271311, 37679459, 38016516, 22012619, 22988298]

Intercellular roles and location: intracellular, receptor